Sitosterols
Homo sapiens, Comparative Toxicogenomics Database, MeSH D012855

Sitosterols results in decreased expression of mRNA:
- CCL2, IL1B (PMID 25614126)

Sitosterols results in increased stability of protein:
- MARCHF6 (PMID 30545937)

Effects on cell and tissue processes:
- Sitosterols affects cholesterol homeostasis, in Serum (PMID 25614126)
- [Sitosterols affects cholesterol homeostasis] which results in decreased abundance of Cholesterol, LDL, in Serum (PMID 25614126)
